Purine and pyrimidine metabolism in Lactococcus cremoris subsp. cremoris NZ9000
Subsystem of Koduru2022 - Lactococcus lactis subsp. cremoris NZ9000 (BioModels MODEL2210190009), a genome-scale metabolic model of Lactococcus cremoris subsp. cremoris NZ9000. It holds 114 reactions and 69 genes.

1. adenylate kinase (ADK1), EC 2.7.4.3
   AMP + ATP <-> 2 ADP  (cytoplasm)
   Genes: COBRAProtein42 [LLNZ_RS11820]

2. adenylate kinase Inorganic triphosphate (ADK2), EC 2.7.4.3
   AMP + Inorganic_triphosphate <-> ADP + Diphosphate  (cytoplasm)
   Genes: COBRAProtein42 [LLNZ_RS11820]

3. carbamoyl phosphate synthase glutamine hydrolysing (CBPS), EC 6.3.5.5
   2 ATP + L_Glutamine + H2O + Bicarbonate -> 2 ADP + Carbamoyl_phosphate + L_Glutamate + 2 H + Phosphate  (cytoplasm)
   Genes: COBRAProtein124 [LLNZ_RS04580] and COBRAProtein125 [LLNZ_RS05545]

4. carbamoyl-phosphate synthase (CBPS2), EC 6.3.5.5
   2 ATP + Bicarbonate + Ammonia -> 2 ADP + Carbamoyl_phosphate + H + Phosphate  (cytoplasm)
   Genes: COBRAProtein124 [LLNZ_RS04580] and COBRAProtein125 [LLNZ_RS05545]

5. Cytosine deaminase (CSND), EC 3.5.4.1
   Cytosine + H2O + H -> Ammonium + Uracil  (cytoplasm)
   Genes: COBRAProtein38 [LLNZ_RS09210]

6. purine nucleoside phosphatase deoxyuridine (DURIPP), EC 2.4.2.1
   Deoxyuridine + Phosphate <-> 2 Deoxy D ribose 1 phosphate + Uracil  (cytoplasm)
   Genes: COBRAProtein206 [LLNZ_RS08630]

7. phosphopentomutase deoxyribose (PPM2), EC 5.4.2.7
   2 Deoxy D ribose 1 phosphate <-> 2 Deoxy D ribose 5 phosphate  (cytoplasm)
   Genes: COBRAProtein465 [LLNZ_RS08060]

8. purine nucleoside phosphorylase Deoxyadenosine (PUNP2), EC 2.4.2.1
   Deoxyadenosine + Phosphate <-> 2 Deoxy D ribose 1 phosphate + Adenine  (cytoplasm)
   Genes: COBRAProtein496 [LLNZ_RS08050]

9. purine nucleoside phosphorylase Deoxyguanosine (PUNP4), EC 2.4.2.1
   Deoxyguanosine + Phosphate <-> 2 Deoxy D ribose 1 phosphate + Guanine  (cytoplasm)
   Genes: COBRAProtein496 [LLNZ_RS08050]

10. purine nucleoside phosphorylase Deoxyinosine (PUNP6), EC 2.4.2.1
   Deoxyinosine + Phosphate <-> 2 Deoxy D ribose 1 phosphate + Hypoxanthine  (cytoplasm)
   Genes: COBRAProtein496 [LLNZ_RS08050]

11. thymidine phosphorylase (TMDPP), EC 2.4.2.4
   Phosphate + Thymidine <-> 2 Deoxy D ribose 1 phosphate + Thymine  (cytoplasm)
   Genes: COBRAProtein498 [LLNZ_RS05395]

12. hypoxanthine phosphoribosyltransferase Hypoxanthine (HXPRT), EC 2.4.2.8
   Hypoxanthine + 5 Phospho alpha D ribose 1 diphosphate -> IMP + Diphosphate  (cytoplasm)
   Genes: COBRAProtein301 [LLNZ_RS05065] or COBRAProtein300 [LLNZ_RS00090]

13. adenylosuccinate synthetase (ADSS), EC 6.3.4.4
   L_Aspartate + GTP + IMP -> N6 1 2 Dicarboxyethyl AMP + GDP + 2 H + Phosphate  (cytoplasm)
   Genes: COBRAProtein48 [LLNZ_RS11040]

14. adenylosuccinate lyase (ADSL1), EC 4.3.2.2
   N6 1 2 Dicarboxyethyl AMP -> AMP + Fumarate  (cytoplasm)
   Genes: COBRAProtein47 [LLNZ_RS04055]

15. (S)-dihydroorotate:fumarate oxidoreductase (DHORFOR_S), EC 1.3.98.1
   (S)-Dihydroorotate + Fumarate <-> Orotate + Succinate  (cytoplasm)
   Genes: COBRAProtein191 [LLNZ_RS05625] and COBRAProtein192 [LLNZ_RS05630]

16. dihydoorotic acid dehydrogenase (DHORD), EC 1.3.3.1
   (S)-Dihydroorotate + O2 <-> Hydrogen_peroxide + Orotate  (cytoplasm)
   Genes: (COBRAProtein191 [LLNZ_RS05625] and COBRAProtein192 [LLNZ_RS05630]) or COBRAProtein190 [LLNZ_RS04865] or COBRAProtein189 [LLNZ_RS03290]

17. orotate phosphoribosyltransferase (ORPT), EC 2.4.2.10
   Orotidine 5 phosphate + Diphosphate <-> Orotate + 5 Phospho alpha D ribose 1 diphosphate  (cytoplasm)
   Genes: COBRAProtein413 [LLNZ_RS07605]

18. dihydoorotic acid dehydrogenase (NAD) (DHORD6), EC 1.3.1.14
   (S)-Dihydroorotate + NAD+ <-> H + Nicotinamide adenine dinucleotide reduced + Orotate  (cytoplasm)
   Genes: COBRAProtein192 [LLNZ_RS05630]

19. adenine phosphoribosyltransferase (ADPT), EC 2.4.2.7
   Adenine + 5 Phospho alpha D ribose 1 diphosphate -> AMP + Diphosphate  (cytoplasm)
   Genes: COBRAProtein46 [LLNZ_RS03170]

20. glutamine phosphoribosyldiphosphate amidotransferase (GLUPRT), EC 2.4.2.14
   L_Glutamine + H2O + 5 Phospho alpha D ribose 1 diphosphate -> L_Glutamate + Diphosphate + 5 Phospho beta D ribosylamine  (cytoplasm)
   Genes: COBRAProtein275 [LLNZ_RS04985]

21. phosphoribosylglycinamide synthetase (PRAGS), EC 6.3.4.13
   ATP + Glycine + 5 Phospho beta D ribosylamine -> ADP + N1 5 Phospho D ribosyl glycinamide + H + Phosphate  (cytoplasm)
   Genes: COBRAProtein469 [LLNZ_RS05090]

22. guanine phosphoribosyltransferase (GUAPRT), EC 2.4.2.8
   Guanine + 5 Phospho alpha D ribose 1 diphosphate -> GMP + Diphosphate  (cytoplasm)
   Genes: COBRAProtein301 [LLNZ_RS05065] or COBRAProtein300 [LLNZ_RS00090]

23. guanylate kinase GMPATP (GK1), EC 2.7.4.8
   ATP + GMP <-> ADP + GDP  (cytoplasm)
   Genes: COBRAProtein260 [LLNZ_RS10765]

24. guanylate kinase GMPdATP (GK2), EC 2.7.4.8
   dATP + GMP <-> dADP + GDP  (cytoplasm)
   Genes: COBRAProtein260 [LLNZ_RS10765]

25. deoxyadenylate kinase (DADK), EC 2.7.4.11
   ATP + dAMP <-> ADP + dADP  (cytoplasm)
   Genes: COBRAProtein42 [LLNZ_RS11820]

26. GMP reductase (GMPR), EC 1.7.1.7
   GMP + 2 H + Nicotinamide adenine dinucleotide phosphate reduced -> IMP + NADP+ + Ammonium  (cytoplasm)
   Genes: COBRAProtein290 [LLNZ_RS07135]

27. IMP cyclohydrolase (IMPC), EC 3.5.4.10
   H2O + IMP <-> 5 Formamido 1 5 phospho D ribosyl imidazole 4 carboxamide  (cytoplasm)
   Genes: COBRAProtein59 [LLNZ_RS05070]

28. IMP dehydrogenase (IMPD), EC 1.1.1.205
   H2O + IMP + NAD+ -> H + Nicotinamide adenine dinucleotide reduced + Xanthosine 5 phosphate  (cytoplasm)
   Genes: COBRAProtein338 [LLNZ_RS01205]

29. GMP synthase glutamine hydrolysing (GMPS2), EC 6.3.5.2
   ATP + L_Glutamine + H2O + Xanthosine 5 phosphate -> AMP + L_Glutamate + GMP + 2 H + Diphosphate  (cytoplasm)
   Genes: COBRAProtein291 [LLNZ_RS05140]

30. 5'-nucleotidase (GMP) (NTD9), EC 3.1.3.5
   GMP + H2O -> Guanosine + Phosphate  (cytoplasm)
   Genes: COBRAProtein583 [LLNZ_RS01015] or COBRAProtein584 [LLNZ_RS07460]

31. purine nucleoside phosphorylase Guanosine (PUNP3), EC 2.4.2.1
   Guanosine + Phosphate <-> Guanine + alpha D Ribose 1 phosphate  (cytoplasm)
   Genes: COBRAProtein496 [LLNZ_RS08050]

32. purine nucleoside phosphorylase Adenosine (PUNP1), EC 2.4.2.1
   Adenosine + Phosphate <-> Adenine + alpha D Ribose 1 phosphate  (cytoplasm)
   Genes: COBRAProtein496 [LLNZ_RS08050]

33. purine nucleoside phosphorylase Inosine (PUNP5), EC 2.4.2.1
   Inosine + Phosphate <-> Hypoxanthine + alpha D Ribose 1 phosphate  (cytoplasm)
   Genes: COBRAProtein496 [LLNZ_RS08050]

34. purine nucleoside phosphorylase Xanthosine (PUNP7), EC 2.4.2.1
   Phosphate + Xanthosine <-> alpha D Ribose 1 phosphate + Xanthine  (cytoplasm)
   Genes: COBRAProtein496 [LLNZ_RS08050]

35. pyrimidine nucleoside phosphorylase cytosine (PYNP1), EC 2.4.2.2
   Cytosine + alpha D Ribose 1 phosphate <-> Cytidine + Phosphate  (cytoplasm)
   Genes: COBRAProtein498 [LLNZ_RS05395]

36. cytidine deaminase (CYTD), EC 3.5.4.5
   Cytidine + H2O + H -> Ammonium + Uridine  (cytoplasm)
   Genes: COBRAProtein156 [LLNZ_RS05410]

37. pyrimidine nucleoside phosphorylase uracil (PYNP2)
   Phosphate + Uridine <-> alpha D Ribose 1 phosphate + Uracil  (cytoplasm)
   Genes: COBRAProtein206 [LLNZ_RS08630]

38. uracil phosphoribosyltransferase (UPPRT), EC 2.4.2.9
   5 Phospho alpha D ribose 1 diphosphate + Uracil -> Diphosphate + UMP  (cytoplasm)
   Genes: COBRAProtein572 [LLNZ_RS10925] or COBRAProtein571 [LLNZ_RS04565]

39. uridylate kinase UMP (URIDK1), EC 2.7.4.9
   ATP + UMP -> ADP + UDP  (cytoplasm)
   Genes: COBRAProtein574 [LLNZ_RS11455]

40. 5'-nucleotidase (UMP) (NTD2), EC 3.1.3.5
   H2O + UMP -> Phosphate + Uridine  (cytoplasm)
   Genes: COBRAProtein583 [LLNZ_RS01015] or COBRAProtein584 [LLNZ_RS07460]

41. uridine kinase ATPUridine (URIK1), EC 2.7.1.48
   ATP + Uridine -> ADP + H + UMP  (cytoplasm)
   Genes: COBRAProtein39 [LLNZ_RS03955]

42. uridine kinase GTPUridine (URIK2), EC 2.7.1.48
   GTP + Uridine -> GDP + H + UMP  (cytoplasm)
   Genes: COBRAProtein39 [LLNZ_RS03955]

43. uridine kinase ITPUridine (URIK3), EC 2.7.1.48
   ITP + Uridine -> H + IDP + UMP  (cytoplasm)
   Genes: COBRAProtein39 [LLNZ_RS03955]

44. pyrimidine nucleosidase (uridine) (PYRNS1), EC 3.2.2.8
   H2O + Uridine -> D-Ribose + Uracil  (cytoplasm)
   Genes: COBRAProtein657 [LLNZ_RS05075]

45. cytidine kinase ATP (CYTDK1), EC 2.7.1.48
   ATP + Cytidine -> ADP + CMP + H  (cytoplasm)
   Genes: COBRAProtein39 [LLNZ_RS03955]

46. cytidine kinase GTP (CYTDK2), EC 2.7.1.48
   Cytidine + GTP -> CMP + GDP + H  (cytoplasm)
   Genes: COBRAProtein39 [LLNZ_RS03955]

47. cytidine kinase ITP (CYTDK3), EC 2.7.1.48
   Cytidine + ITP -> CMP + H + IDP  (cytoplasm)
   Genes: COBRAProtein39 [LLNZ_RS03955]

48. xanthine phosphoribosyltransferase (XPPT), EC 2.4.2.22
   5 Phospho alpha D ribose 1 diphosphate + Xanthine -> Diphosphate + Xanthosine 5 phosphate  (cytoplasm)
   Genes: COBRAProtein577 [LLNZ_RS06825]

49. 5'-nucleotidase (XMP) (NTD10), EC 3.1.3.5
   H2O + Xanthosine 5 phosphate -> Phosphate + Xanthosine  (cytoplasm)
   Genes: COBRAProtein583 [LLNZ_RS01015] or COBRAProtein584 [LLNZ_RS07460]

50. 5'-nucleotidase (IMP) (NTD11), EC 3.1.3.5
   H2O + IMP -> Inosine + Phosphate  (cytoplasm)
   Genes: COBRAProtein583 [LLNZ_RS01015] or COBRAProtein584 [LLNZ_RS07460]

51. cytidylate kinase CMP (CYTK1), EC 2.7.4.14
   ATP + CMP <-> ADP + CDP  (cytoplasm)
   Genes: COBRAProtein157 [LLNZ_RS03795]

52. ribonucleoside diphosphate reductase CDP (RNDR3), EC 1.17.4.1
   CDP + Reduced_thioredoxin -> dCDP + H2O + Oxidized_thioredoxin  (cytoplasm)
   Genes: COBRAProtein506 [LLNZ_RS07760] and COBRAProtein507 [LLNZ_RS07765]

53. cytidylate kinase dCMP (CYTK2), EC 2.7.4.14
   ATP + dCMP <-> ADP + dCDP  (cytoplasm)
   Genes: COBRAProtein157 [LLNZ_RS03795]

54. dCMP deaminase (CMP) (DCMPDA2), EC 3.5.4.12
   CMP + H2O + H -> Ammonium + UMP  (cytoplasm)
   Genes: COBRAProtein173 [LLNZ_RS07155]

55. dihydroorotase (DHORTS), EC 3.5.2.3
   (S)-Dihydroorotate + H2O <-> N Carbamoyl L aspartate + H  (cytoplasm)
   Genes: COBRAProtein193 [LLNZ_RS07600]

56. GTP diphosphokinase (GTPDPK), EC 2.7.6.5
   ATP + GTP -> AMP + Guanosine 3 diphosphate 5 triphosphate + H  (cytoplasm)
   Genes: COBRAProtein299 [LLNZ_RS01970] or COBRAProtein298 [LLNZ_RS00605] or COBRAProtein257 [LLNZ_RS08400]

57. guanosine 3'-diphosphate 5'-triphosphate 5'-phosphohydrolase (GTPDPDP), EC 3.6.1.40
   Guanosine 3 diphosphate 5 triphosphate + H2O -> H + Phosphate + Guanosine 3',5'-bis(diphosphate)  (cytoplasm)
   Genes: COBRAProtein257 [LLNZ_RS08400]

58. guanosine-3',5'-bis(diphosphate) 3'-diphosphatase (PPGPPDP), EC 3.1.7.2
   H2O + Guanosine 3',5'-bis(diphosphate) -> GDP + H + Diphosphate  (cytoplasm)
   Genes: COBRAProtein298 [LLNZ_RS00605]

59. nucleoside diphosphate kinase ATPUDP (NDPK2), EC 2.7.4.6
   ATP + UDP <-> ADP + UTP  (cytoplasm)

60. CTP synthase NH3 (CTPS1), EC 6.3.4.2
   ATP + Ammonium + UTP -> ADP + CTP + 2 H + Phosphate  (cytoplasm)
   Genes: COBRAProtein149 [LLNZ_RS02385]

61. ribonucleoside triphosphate reductase CTP (RNTR3), EC 1.17.4.2
   CTP + Reduced_thioredoxin -> dCTP + H2O + Oxidized_thioredoxin  (cytoplasm)
   Genes: COBRAProtein509 [LLNZ_RS07755] or COBRAProtein508 [LLNZ_RS01460]

62. Nucleoside triphosphate pyrophosphorylase (dctp) (NTPP3), EC 3.6.1.19
   dCTP + H2O -> dCMP + H + Diphosphate  (cytoplasm)
   Genes: COBRAProtein623 [LLNZ_RS10060] or COBRAProtein621 [LLNZ_RS04475] or COBRAProtein622 [LLNZ_RS04480]

63. deoxycytidine kinase (DCK1), EC 2.7.1.74
   ATP + Deoxycytidine <-> ADP + dCMP + H  (cytoplasm)
   Genes: COBRAProtein39 [LLNZ_RS03955]

64. dCMP deaminase (DCMPDA), EC 3.5.4.12
   dCMP + H2O -> dUMP + Ammonia  (cytoplasm)
   Genes: COBRAProtein173 [LLNZ_RS07155]

65. thymidylate synthase (TMDS), EC 2.1.1.45
   dUMP + 5 10 Methylenetetrahydrofolate <-> 7 8 Dihydrofolate + dTMP  (cytoplasm)
   Genes: COBRAProtein538 [LLNZ_RS04920]

66. dTMP kinase (DTMPK), EC 2.7.4.9
   ATP + dTMP <-> ADP + dTDP  (cytoplasm)
   Genes: COBRAProtein204 [LLNZ_RS02135]

67. nucleoside diphosphate kinase ATPdTDP (NDPK4), EC 2.7.4.6
   ATP + dTDP <-> ADP + dTTP  (cytoplasm)

68. Nucleoside triphosphate pyrophosphorylase (dttp) (NTPP7), EC 3.6.1.19
   dTTP + H2O -> dTMP + H + Diphosphate  (cytoplasm)
   Genes: COBRAProtein623 [LLNZ_RS10060] or COBRAProtein621 [LLNZ_RS04475] or COBRAProtein622 [LLNZ_RS04480]

69. 5'-nucleotidase (dTMP) (NTD5), EC 3.1.3.5
   dTMP + H2O -> Phosphate + Thymidine  (cytoplasm)
   Genes: COBRAProtein583 [LLNZ_RS01015] or COBRAProtein584 [LLNZ_RS07460]

70. thymidine kinase ATPthymidine (TMDK1), EC 2.7.1.21
   ATP + Thymidine -> ADP + dTMP + H  (cytoplasm)
   Genes: COBRAProtein205 [LLNZ_RS02900]

71. thymidine kinase GTPThymidine (TMDK2), EC 2.7.1.21
   GTP + Thymidine -> dTMP + GDP + H  (cytoplasm)
   Genes: COBRAProtein205 [LLNZ_RS02900]

72. uridylate kinase dUMP (URIDK2), EC 2.7.4.9
   ATP + dUMP -> ADP + dUDP  (cytoplasm)
   Genes: COBRAProtein574 [LLNZ_RS11455]

73. 2'-Deoxyuridine 5'-monophosphate phosphohydrolase (NTD1), EC 3.1.3.5
   dUMP + H2O -> Deoxyuridine + Phosphate  (cytoplasm)
   Genes: COBRAProtein583 [LLNZ_RS01015] or COBRAProtein584 [LLNZ_RS07460]

74. deoxyuridine kinase ATPDeoxyuridine (DURIK1), EC 2.7.1.21
   ATP + Deoxyuridine -> ADP + dUMP + H  (cytoplasm)
   Genes: COBRAProtein205 [LLNZ_RS02900]

75. 2'-Deoxycytidine 5'-monophosphate phosphohydrolase (NTD3), EC 3.1.3.5
   dCMP + H2O -> Deoxycytidine + Phosphate  (cytoplasm)
   Genes: COBRAProtein583 [LLNZ_RS01015] or COBRAProtein584 [LLNZ_RS07460]

76. cytidine deaminase (CYTD2), EC 3.5.4.5
   Deoxycytidine + H2O + H -> Deoxyuridine + Ammonium  (cytoplasm)
   Genes: COBRAProtein156 [LLNZ_RS05410]

77. Nucleoside triphosphate pyrophosphorylase (ctp) (NTPP4), EC 3.6.1.19
   CTP + H2O -> CMP + H + Diphosphate  (cytoplasm)
   Genes: COBRAProtein623 [LLNZ_RS10060] or COBRAProtein621 [LLNZ_RS04475] or COBRAProtein622 [LLNZ_RS04480]

78. nucleoside-triphosphatase (CTP) (NTP5), EC 3.6.1.15
   CTP + H2O -> CDP + H + Phosphate  (cytoplasm)
   Genes: COBRAProtein654 [LLNZ_RS01895]

79. CTP synthase glutamine (CTPS2), EC 6.3.4.2
   ATP + L_Glutamine + H2O + UTP -> ADP + CTP + L_Glutamate + 2 H + Phosphate  (cytoplasm)
   Genes: COBRAProtein149 [LLNZ_RS02385]

80. ribonucleoside triphosphate reductase UTP (RNTR4), EC 1.17.4.2
   Reduced_thioredoxin + UTP -> dUTP + H2O + Oxidized_thioredoxin  (cytoplasm)
   Genes: COBRAProtein509 [LLNZ_RS07755] or COBRAProtein508 [LLNZ_RS01460]

81. dUTP diphosphatase (DUTPDP), EC 3.6.1.23
   dUTP + H2O -> dUMP + H + Diphosphate  (cytoplasm)
   Genes: COBRAProtein208 [LLNZ_RS04210] or COBRAProtein207 [LLNZ_RS01010] or COBRAProtein209 [LLNZ_RS10555]

82. Nucleoside triphosphate pyrophosphorylase (utp) (NTPP8), EC 3.6.1.19
   H2O + UTP -> H + Diphosphate + UMP  (cytoplasm)
   Genes: COBRAProtein623 [LLNZ_RS10060] or COBRAProtein621 [LLNZ_RS04475] or COBRAProtein622 [LLNZ_RS04480]

83. orotidine 5 phosphate decarboxylase (OMPDC), EC 4.1.1.23
   H + Orotidine 5 phosphate -> CO2 + UMP  (cytoplasm)
   Genes: COBRAProtein410 [LLNZ_RS05635]

84. phosphoribosylformylglycinamidine synthase (PRFGS), EC 6.3.5.3
   ATP + N2 Formyl N1 5 phospho D ribosyl glycinamide + L_Glutamine + H2O -> ADP + 2 Formamido N1 5 phospho D ribosyl acetamidine + L_Glutamate + 2 H + Phosphate  (cytoplasm)
   Genes: COBRAProtein474 [LLNZ_RS04970] and COBRAProtein475 [LLNZ_RS04975] and COBRAProtein476 [LLNZ_RS04980]

85. phosphoribosylaminoimidazole synthetase (PRAIS), EC 6.3.3.1
   ATP + 2 Formamido N1 5 phospho D ribosyl acetamidine -> ADP + 5 amino 1 5 phospho D ribosyl imidazole + H + Phosphate  (cytoplasm)
   Genes: COBRAProtein471 [LLNZ_RS05035]

86. 5-amino-1-(5-phospho-D-ribosyl)imidazole:carbon-dioxide ligase (ADP-forming) (AIRC2), EC 6.3.4.18
   5 amino 1 5 phospho D ribosyl imidazole + ATP + Bicarbonate -> 5-phosphoribosyl-5-carboxyaminoimidazole + ADP + 2 H + Phosphate  (cytoplasm)
   Genes: COBRAProtein60 [LLNZ_RS05105]

87. 5-carboxyamino-1-(5-phospho-D-ribosyl)imidazole carboxymutase (AIRC3), EC 5.4.99.18
   5-phosphoribosyl-5-carboxyaminoimidazole -> 5 amino 1 5 phospho D ribosyl imidazole 4 carboxylate  (cytoplasm)
   Genes: COBRAProtein61 [LLNZ_RS05100]

88. phosphoribosylaminoimidazole carboxylase (AIRC), EC 4.1.1.21
   5 amino 1 5 phospho D ribosyl imidazole + CO2 <-> 5 amino 1 5 phospho D ribosyl imidazole 4 carboxylate + H  (cytoplasm)
   Genes: COBRAProtein61 [LLNZ_RS05100] and COBRAProtein60 [LLNZ_RS05105]

89. phosphoribosylaminoimidazolesuccinocarboxamide synthase (PRASCS), EC 6.3.2.6
   5 amino 1 5 phospho D ribosyl imidazole 4 carboxylate + L_Aspartate + ATP <-> S 2 5 Amino 1 5 phospho D ribosyl imidazole 4 carboxamidosuccinate + ADP + H + Phosphate  (cytoplasm)
   Genes: COBRAProtein473 [LLNZ_RS04965]

90. adenylosuccinate lyase (ADSL2), EC 4.3.2.2
   S 2 5 Amino 1 5 phospho D ribosyl imidazole 4 carboxamidosuccinate -> 5 Amino 1 5 Phospho D ribosyl imidazole 4 carboxamide + Fumarate  (cytoplasm)
   Genes: COBRAProtein47 [LLNZ_RS04055]

91. ribonucleoside diphosphate reductase ADP (RNDR1), EC 1.17.4.1
   ADP + Reduced_thioredoxin -> dADP + H2O + Oxidized_thioredoxin  (cytoplasm)
   Genes: COBRAProtein506 [LLNZ_RS07760] and COBRAProtein507 [LLNZ_RS07765]

92. ribonucleoside diphosphate reductase GDP (RNDR2), EC 1.17.4.1
   GDP + Reduced_thioredoxin -> dGDP + H2O + Oxidized_thioredoxin  (cytoplasm)
   Genes: COBRAProtein506 [LLNZ_RS07760] and COBRAProtein507 [LLNZ_RS07765]

93. ribonucleoside diphosphate reductase UDP (RNDR4), EC 1.17.4.1
   Reduced_thioredoxin + UDP -> dUDP + H2O + Oxidized_thioredoxin  (cytoplasm)
   Genes: COBRAProtein506 [LLNZ_RS07760] and COBRAProtein507 [LLNZ_RS07765]

94. ribonucleoside triphosphate reductase ATP (RNTR1), EC 1.17.4.2
   ATP + Reduced_thioredoxin -> dATP + H2O + Oxidized_thioredoxin  (cytoplasm)
   Genes: COBRAProtein509 [LLNZ_RS07755] or COBRAProtein508 [LLNZ_RS01460]

95. Nucleoside triphosphate pyrophosphorylase (datp) (NTPP5), EC 3.6.1.19
   dATP + H2O -> dAMP + H + Diphosphate  (cytoplasm)
   Genes: COBRAProtein623 [LLNZ_RS10060] or COBRAProtein621 [LLNZ_RS04475] or COBRAProtein622 [LLNZ_RS04480]

96. 2'-Deoxyadenosine 5'-monophosphate phosphohydrolase (NTD6), EC 3.1.3.5
   dAMP + H2O -> Deoxyadenosine + Phosphate  (cytoplasm)
   Genes: COBRAProtein583 [LLNZ_RS01015] or COBRAProtein584 [LLNZ_RS07460]

97. Deoxyadenosine deaminase (DADA), EC 3.5.4.4
   Deoxyadenosine + H2O + H -> Deoxyinosine + Ammonium  (cytoplasm)
   Genes: COBRAProtein37 [LLNZ_RS01560]

98. deoxyinosine kinase (DINSK), EC 2.7.1.76
   ATP + Deoxyinosine -> ADP + dIMP  (cytoplasm)
   Genes: COBRAProtein158 [LLNZ_RS02455]

99. 2'-Deoxyinosine-5'-triphosphate pyrophosphohydrolase (NTPP10), EC 3.6.1.19
   dITP + H2O <-> dIMP + Diphosphate  (cytoplasm)
   Genes: COBRAProtein594 [LLNZ_RS06020]

100. deoxyadenosine kinase (DADNK), EC 2.7.1.76
   ATP + Deoxyadenosine -> ADP + dAMP + H  (cytoplasm)
   Genes: COBRAProtein159 [LLNZ_RS06760] or COBRAProtein158 [LLNZ_RS02455]

101. ribonucleoside triphosphate reductase GTP (RNTR2), EC 1.17.4.2
   GTP + Reduced_thioredoxin -> dGTP + H2O + Oxidized_thioredoxin  (cytoplasm)
   Genes: COBRAProtein509 [LLNZ_RS07755] or COBRAProtein508 [LLNZ_RS01460]

102. 5'-nucleotidase (AMP) (NTD7), EC 3.1.3.5
   AMP + H2O -> Adenosine + Phosphate  (cytoplasm)
   Genes: COBRAProtein583 [LLNZ_RS01015] or COBRAProtein584 [LLNZ_RS07460]

103. Adenosine deaminase (ADA), EC 3.5.4.4
   Adenosine + H2O + H -> Inosine + Ammonium  (cytoplasm)
   Genes: COBRAProtein38 [LLNZ_RS09210] or COBRAProtein37 [LLNZ_RS01560]

104. 5'-nucleotidase (CMP) (NTD4), EC 3.1.3.5
   CMP + H2O -> Cytidine + Phosphate  (cytoplasm)
   Genes: COBRAProtein583 [LLNZ_RS01015] or COBRAProtein584 [LLNZ_RS07460]

105. Nucleoside triphosphate pyrophosphorylase (xtp) (NTPP11), EC 3.6.1.19
   H2O + XTP -> H + Diphosphate + Xanthosine 5 phosphate  (cytoplasm)
   Genes: COBRAProtein594 [LLNZ_RS06020]

106. GTP hydrolase (NTP3), EC 3.6.1.15
   GTP + H2O -> GDP + H + Phosphate  (cytoplasm)
   Genes: COBRAProtein614 [LLNZ_RS04685] or COBRAProtein615 [LLNZ_RS10225]

107. Nucleoside triphosphate pyrophosphorylase (gtp) (NTPP2), EC 3.6.1.19
   GTP + H2O -> GMP + H + Diphosphate  (cytoplasm)
   Genes: COBRAProtein623 [LLNZ_RS10060] or COBRAProtein621 [LLNZ_RS04475] or COBRAProtein622 [LLNZ_RS04480]

108. Nucleoside triphosphate pyrophosphorylase (atp) (NTPP6), EC 3.6.1.19
   ATP + H2O -> AMP + H + Diphosphate  (cytoplasm)
   Genes: COBRAProtein623 [LLNZ_RS10060] or COBRAProtein621 [LLNZ_RS04475] or COBRAProtein622 [LLNZ_RS04480]

109. Nucleoside triphosphate pyrophosphorylase (itp) (NTPP9), EC 3.6.1.19
   H2O + ITP -> H + IMP + Diphosphate  (cytoplasm)
   Genes: COBRAProtein623 [LLNZ_RS10060] or COBRAProtein621 [LLNZ_RS04475] or COBRAProtein622 [LLNZ_RS04480]

110. GDP diphosphokinase (GDPDPK), EC 2.7.6.5
   ATP + GDP -> AMP + Guanosine 3',5'-bis(diphosphate)  (cytoplasm)
   Genes: COBRAProtein298 [LLNZ_RS00605]

111. nucleoside-triphosphatase (ITP) (NTP10), EC 3.6.1.15
   H2O + ITP -> H + IDP + Phosphate  (cytoplasm)
   Genes: COBRAProtein654 [LLNZ_RS01895]

112. nucleoside-triphosphatase (dITP) (NTP11), EC 3.6.1.15
   dITP + H2O -> DIDP; 2'-deoxyinosine-5'-diphosphate(3-) + H + Phosphate  (cytoplasm)
   Genes: COBRAProtein654 [LLNZ_RS01895]

113. deoxyguanosine kinase (DGNSK), EC 2.7.1.77
   ATP + Deoxyguanosine -> ADP + dGMP + H  (cytoplasm)
   Genes: COBRAProtein158 [LLNZ_RS02455] or COBRAProtein159 [LLNZ_RS06760]

114. 2'-Deoxyguanosine 5'-monophosphate phosphohydrolase (NTD8), EC 3.1.3.5
   dGMP + H2O -> Deoxyguanosine + Phosphate  (cytoplasm)
   Genes: COBRAProtein583 [LLNZ_RS01015] or COBRAProtein584 [LLNZ_RS07460]